SPART (Homo sapiens): relations recorded in Comparative Toxicogenomics Database
This database curates links between chemicals and genes. Its gene-to-gene pairs are inferred by rule, often only because both genes are linked to the same chemical, so the cited papers may not show a direct effect.

SPART has its expression controlled by FGF2 [PMID 37664457].
SPART has its state changed by OGA.
SPART is affected by 17beta-estradiol [PMID 19167446]; Bisphenol B [PMID 34186270]; Lactic Acid [PMID 30851411]; Vincristine [PMID 23649840]; acrylamide [PMID 32763439]; aflatoxin B1 [PMID 27153756, 30157460]; aristolochic acid A [PMID 33212167]; benzo[a]pyrene [PMID 27901495]; butanal [PMID 26079696]; caffeine [PMID 35688186]; cobalt dichloride [PMID 19376846]; copper(II) sulfate [PMID 19549813]; coumestrol [PMID 19167446]; cyclosporin A [PMID 19770486, 20106945, 25562108]; dicrotophos [PMID 28302478]; doxorubicin [PMID 29803840]; enzyme inhibitor [PMID 23301498]; ethyl methanesulfonate [PMID 23649840]; formaldehyde [PMID 23649840]; ivermectin [PMID 32959892]; methyl methanesulfonate [PMID 23649840]; ochratoxin A [PMID 30559759]; ribonucleotide; valproic acid [PMID 25979313, 29154799]; zoledronic acid [PMID 28871336].